Candidate Homo sapiens genes, from OCR of the figure and alias matching: TCF7, WNT7A, WNT2B, WNT4, BPTF, EHF, LGR4, HOXA9, HULC, CTNNB1, TH, EZH2, NDUFA13, DANCR, MIR320A, MIR214

Caption: Influence of different lncRNAs on WNT/β-Catenin CSC signaling pathway.
Paper: Influence of Long Non-Coding RNA in the Regulation of Cancer Stem Cell Signaling Pathways. Kevina Sonawala, et al. Cells. 2022 Nov;11(21):3492. PMC9656902, F3
Pathway figure: Influence of Long Non-Coding RNA in the Regulation of Cancer Stem Cell Signaling Pathways
